Increased Flux in Folate Metabolism in Response to Chloroquine
Leveraging the effects of chloroquine on resistant malaria parasites for combination therapies. Ana M. Untaroiu, et al. BMC Bioinformatics. 2019;20:186. PMC6466727, F5

Increased Flux in Folate Metabolism in Response to Chloroquine. Illustration of folate metabolism reactions showing increases in flux levels in both chloroquine-treated models versus untreated models. We predict a shift in 4-aminobenzoate acquisition between short- and long-term chloroquine treatment, and elevated flux through all downstream steps of folate metabolism. Clinically available drugs target this pathway (sulfadoxine and pyrimethamine, indicated in red). Both enzymes targeted by these antimalarials (dihydropteroate synthase and dihydrofolate reductase) carry increased flux in both models of short- and long-term chloroquine treatment. Connectivity to other metabolic pathways are shown (dotted lines)
